Pathway: AMP biosynthesis via de novo pathway
Organism: Sinorhizobium medicae (strain WSM419) (Ensifer medicae)

Class: Purine metabolism

Sub-pathway: AMP from IMP
Step 1 of 2: Adenylosuccinate synthetase, gene purA (Smed_2616), UniProt A6UCR6, EC 6.3.4.4
  IMP + L-aspartate + GTP = N(6)-(1,2-dicarboxyethyl)-AMP + GDP + phosphate + 2 H(+) [RHEA:15753]
  Cofactors: Mg(2+)
  Location: Cytoplasm
  Function: Plays an important role in the de novo pathway of purine nucleotide biosynthesis. Catalyzes the first committed step in the biosynthesis of AMP from IMP.
  Evidence for the pathway: by sequence model
